MNXR134054: beta-N-acetylhexosaminidase

Reaction: p-Nitrophenyl-N-acetyl-beta-D-glucosaminide (MNXM163545) + H2O (WATER) = H(+) (MNXM1) + N-acetyl-beta-D-galactosamine (MNXM2543) + 4-nitrophenol (MNXM526)
Mass and charge balanced.
EC numbers: 3.2.1.52 (beta-N-acetylhexosaminidase)

The same reaction in each source database:
- SABIO-RK 9848: H2O + p-Nitrophenyl-N-acetyl-beta-D-galactosaminide = p-Nitrophenol + N-Acetyl-beta-D-galactosamine
